Caption: Summary of changes to microbial fermentation during methanogenesis inhibition by the addition of A. taxiformis, highlighting that the pathways with reduced flux are ATP-producing pathways. Dotted and solid lines represent decreased and increased fluxes through those pathways, respectively, based on isotopic signals. The systematic isotopic shifts observed are reported below acetate and propionate
Paper: Shifts in ruminant fermentation during inhibition of methanogenesis are reflected in the isotope compositions of volatile fatty acids. Elliott P. Mueller, et al. Appl Environ Microbiol. 2026 Jun;92(6). PMC13274383, F6
Pathway figure: Changes to microbial fermentation during methanogenesis inhibition by the addition of A
